# PHF12
Type: protein
Organism: Homo sapiens
Identifier: Q96QT6
Protein name: PHD finger protein 12

Targets:
- PHF12 up-regulates the activity of SIN3A by binding. PMID 11390640
- PHF12 up-regulates the activity of TLE1 by binding. PMID 11390640
- PHF12 up-regulates the activity of TLE2 by binding. PMID 11390640
- PHF12 up-regulates the activity of TLE3 by binding. PMID 11390640
- PHF12 up-regulates the activity of TLE4 by binding. PMID 11390640
- PHF12 up-regulates the activity of TLE5 by binding. PMID 11390640
- PHF12 up-regulates the activity of TLE6 by binding. PMID 11390640
- PHF12 is a component of Sin3B_complex (complex). PMID 21041482